Organism: Rattus norvegicus
Source: CORUM
Cell line: Adult heart cells
Purification: coimmunoprecipitation
Reference: PMID 21617128

Subunits (3):
- Ank3 (ankyrin 3): Ankyrin-3
- Gja1 (gap junction protein, alpha 1): Gap junction alpha-1 protein
- Pkp2 (plakophilin 2): Protein Pkp2

Complex: AnkG-PKP2-Cx43 complex
Synonyms: Ank3-Pkp2-Gja1 complex
Functions: intercalated disc
